Butanoate metabolism in Deinococcus radiodurans (strain ATCC 13939 / DSM 20539 / JCM 16871 / CCUG 27074 / LMG 4051 / NBRC 15346 / NCIMB 9279 / VKM B-1422 / R1)

Class: Lipid metabolism

Member: Probable 3-hydroxybutyryl-CoA dehydrogenase, gene hbd (DR_1068), UniProt Q9RVG1, EC 1.1.1.157
  (3S)-3-hydroxybutanoyl-CoA + NADP(+) = acetoacetyl-CoA + NADPH + H(+) [RHEA:16197]
